Targets of DOT1
Saccharomyces cerevisiae S288C, Saccharomyces Genome Database

Regulator gene: YDR440W, histone methyltransferase DOT1

Repressed targets (4):
- PHO5 (YBR093C), acid phosphatase PHO5
- SIT1 (YEL065W), siderophore transporter
- PHO81 (YGR233C), Pho81p
- ARN1 (YHL040C), siderophore transporter
